Individuals with different genotypes of MDM2 SNP309 could be affected differently by estrogen signaling manipulation
Single-nucleotide Polymorphisms in the p53 Signaling Pathway. Lukasz F. Grochola, et al. Cold Spring Harb Perspect Biol. 2010 May;2(5):a001032. PMC2857176, F2

Individuals with different genotypes of MDM2 SNP309 could be affected differently by estrogen signaling manipulation. A model has been proposed that the primarily female-specific hormone, estrogen, preferentially stimulated transcription of the MDM2 gene with the G-allele of SNP309, potentially through the direct interaction of the estrogen receptor (ESR) and the transcription factor SP1 on the MDM2 promoter. If true, this predicts that inhibition of estrogen signaling in individuals with the G-allele of MDM2 SNP309 would lead to a reduction of MDM2 levels and a reactivation of p53 activity, allowing for either better tumor suppression or tumor clearance compared with individuals with the T-allele.

Candidate Homo sapiens genes, from OCR of the figure and alias matching: ESR1, ESR2, SP1, PSG1, DAND5, MDM2, TP53, TP63, TP73
